Regulatory Networks and Complex Interactions between the Insulin and Angiotensin II Signalling Systems: Models and Implications for Hypertension and Diabetes
Regulatory Networks and Complex Interactions between the Insulin and Angiotensin II Signalling Systems: Models and Implications for Hypertension and Diabetes. Deniz Cizmeci, et al. PLoS One. 2013;8(12):e83640. PMC3882141, F1

AKT is activated by PDK1 and PDK2 downstream of insulin. Activated AKT (pAKT) enables the translocation of glucose transporter-4 (GLUT-4). pAKT activates mTOR by phosphorylating the tuberous sclerosis complex (TSC). mTOR activates S6K which phosphorylates and inhibits IRS1.

Automatic matches of the figure's words to Homo sapiens gene names (unchecked): PTEN, PDK1, PDK2, RHEB, TSC2, TSC1, MTOR
